Effect of caffeine on Cdc25 regulation in S
Caffeine as a tool for investigating the integration of Cdc25 phosphorylation, activity and ubiquitin-dependent degradation in Schizosaccharomyces pombe. John P. Alao, et al. Cell Div. 2020;15:10. PMC7322915, Fig. 1

Effect of caffeine on Cdc25 regulation in S. pombe. Cdc2- Cdc13 is regulated by Cdc25 and Wee1. Suppression of Cdc2 activity by the anaphase promoting complex (APC), facilitates mitotic exit and activation of the septation initiation network (SIN). Caffeine was initially thought to inhibit Rad3 activity resulting in DNA damage checkpoint override. More recent studies have identified the TORC1 complex as the major target of caffeine in vivo. TORC1 delays mitosis by negatively regulating Cdc25 and activating Wee1. TORC1 inhibition advances the timing of mitosis suggesting caffeine can modulate cell cycle progression by inhibiting this complex. Caffeine activates the Sty1 regulated environmental stress response (ESR) pathway, leading to partial Cdc25 inhibition by Srk1. Depending on the degree of activation, Sty1 can also modulate Cdc25 activity to advance mitosis. The Mad2 spindle checkpoint protein is involved in the regulation of the DNA replication checkpoint. Caffeine’s effect on cell cycle progression is partially inhibited by Mad2. *MTs (Microtubules). Green arrows indicate target activation. Red lines indicate inhibitory signalling

Candidate Homo sapiens genes, from OCR of the figure and alias matching: RAD1, CDS1, WEE1, APC
